Reaction class: C5x-C6a:N2x+*-*+O6a:C1y+O5x-C1c+O6a; N2x-N2a:C5x-*:C2x-C2b
KEGG reaction class RC00683 (atom-type changes at the reaction centre, the different atoms and the matched atoms)

[Substrate-product pairs]
  N-Formimino-L-glutamate / 4-Imidazolone-5-propanoate
  N-Formimino-L-aspartate / 4-Imidazolone-5-acetate

[Reactions]
  4-Imidazolone-5-propanoate + H2O <=> N-Formimino-L-glutamate (R02288)
  N-Formimino-L-aspartate <=> 4-Imidazolone-5-acetate + H2O (R04214)

[Pathways]
  Histidine metabolism (rn00340)
  Metabolic pathways (rn01100)

[Orthologs]
  imidazolonepropionase [EC:3.5.2.7] (K01468)
